Curated chemical-gene interactions, Comparative Toxicogenomics Database
Organism: Mus musculus

The compound results in increased expression of mRNA:
- Acsm1, Ces1g, Nqo1 (PMID 17311802)

The compound results in increased activity of protein:
- Nfe2l2 (PMID 30114225)

Compound: 2-chloromethylpyridine (MeSH C091423)
